MNXR170353: reaction in the MetaNetX namespace

Reaction: reduced [NADPH--hemoprotein reductase] + O2 + 9alpha,11alpha-methylene thromboxane A2 = oxidized [NADPH--hemoprotein reductase] + 18-hydroxy-9alpha,11alpha-methylene thromboxane A2 + H2O
Not balanced or not checked.

The same reaction in each source database:
- Rhea 54744: 9alpha,11alpha-methylene thromboxane A2 + reduced [NADPH--hemoprotein reductase] + O2 = 18-hydroxy-9alpha,11alpha-methylene thromboxane A2 + oxidized [NADPH--hemoprotein reductase] + H2O + H(+)
